MNXR166277: reaction in the MetaNetX namespace

Reaction: AH2 + (9Z,12Z)-octadecadienoate + O2 = crepenynate + A + 2 H2O
Not balanced or not checked.
Compounds:
- AH2 (MNXM1105763; chebi:17499), H4*, charge 0, SMILES [H][*]([H])([H])[H]
- (9Z,12Z)-octadecadienoate (MNXM1108069; chebi:30245), C18H31O2, charge -1, SMILES CCCCC/C=C\C/C=C\CCCCCCCC(=O)[O-]
- O2 (MNXM735438; chebi:15379), O2, charge 0, SMILES O=O
- crepenynate (MNXM3242; chebi:14030), C18H29O2, charge -1, SMILES CCCCCC#CC/C=C\CCCCCCCC(=O)[O-]
- A (MNXM35; chebi:13193), H4*, charge 0, SMILES [H][*]([H])([H])[H]
- H2O (WATER; mnx:WATER), H2O, charge 0, SMILES [H]O[H]

The same reaction in each source database:
- Rhea 23456: (9Z,12Z)-octadecadienoate + AH2 + O2 = crepenynate + A + 2 H2O
